EC 6.3.2.1: pantoate--beta-alanine ligase (AMP-forming) (part 1 of 2)

Reaction catalysed:
- (R)-pantoate + beta-alanine + ATP = (R)-pantothenate + AMP + diphosphate + H(+)
Other names: pantoate-activating enzyme; pantoic-activating enzyme; pantothenate synthetase
Class: Ligases (EC 6.-.-.-) > Forming carbon-nitrogen bonds (EC 6.3.-.-) > Acid--amino-acid ligases (peptide synthases) (EC 6.3.2.-)
Rhea reactions: (R)-pantoate + beta-alanine + ATP = (R)-pantothenate + AMP + diphosphate + H(+) (RHEA:10912)
Pathways recorded on its proteins:
- Cofactor biosynthesis; (R)-pantothenate biosynthesis; (R)-pantothenate from (R)-pantoate and beta-alanine (564)

Swiss-Prot proteins (564 in 560 organisms):
- Acaryochloris marina (strain MBIC 11017): panC/cmk (B0C6S1)
- Acetivibrio thermocellus (strain ATCC 27405 / DSM 1237 / JCM 9322 / NBRC 103400 / NCIMB 10682 / NRRL B-4536 / VPI 7372) (Clostridium thermocellum): panC (A3DDV6)
- Acidiphilium cryptum (strain JF-5): panC (A5FVZ7)
- Acidithiobacillus ferrooxidans (strain ATCC 23270 / DSM 14882 / CIP 104768 / NCIMB 8455) (Ferrobacillus ferrooxidans (strain ATCC 23270)): panC (B7JBM7)
- Acidithiobacillus ferrooxidans (strain ATCC 53993 / BNL-5-31) (Leptospirillum ferrooxidans (ATCC 53993)): panC (B5ES06)
- Acidobacterium capsulatum (strain ATCC 51196 / DSM 11244 / BCRC 80197 / JCM 7670 / NBRC 15755 / NCIMB 13165 / 161): panC (C1F8U3)
- Acidothermus cellulolyticus (strain ATCC 43068 / DSM 8971 / 11B): panC (A0LRC5)
- Acidovorax ebreus (strain TPSY) (Diaphorobacter sp. (strain TPSY)): panC (B9MEY7)
- Acidovorax sp. (strain JS42): panC (A1WBI8)
- Acinetobacter baumannii (strain AB0057): panC (B7I683)
- Acinetobacter baumannii (strain AB307-0294): panC (B7H010)
- Acinetobacter baumannii (strain ACICU): panC (B2HTG5)
- Acinetobacter baumannii (strain ATCC 17978 / DSM 105126 / CIP 53.77 / LMG 1025 / NCDC KC755 / 5377): panC (A3M294)
- Acinetobacter baumannii (strain AYE): panC (B0V5P7)
- Acinetobacter baumannii (strain SDF): panC (B0VKK3)
- Acinetobacter baylyi (strain ATCC 33305 / BD413 / ADP1): panC (Q6F855)
- Aeromonas hydrophila subsp. hydrophila (strain ATCC 7966 / DSM 30187 / BCRC 13018 / CCUG 14551 / JCM 1027 / KCTC 2358 / NCIMB 9240 / NCTC 8049): panC (A0KP08)
- Aeromonas salmonicida (strain A449): panC (A4SJ60)
- Agrobacterium fabrum (strain C58 / ATCC 33970) (Agrobacterium tumefaciens (strain C58)): panC (Q8UA92)
- Akkermansia muciniphila (strain ATCC BAA-835 / DSM 22959 / JCM 33894 / BCRC 81048 / CCUG 64013 / CIP 107961 / Muc): panC (B2UND0)
- Albidiferax ferrireducens (strain ATCC BAA-621 / DSM 15236 / T118) (Rhodoferax ferrireducens): panC (Q21U08)
- Alcanivorax borkumensis (strain ATCC 700651 / DSM 11573 / NCIMB 13689 / SK2): panC (Q0VSR4)
- Aliarcobacter butzleri (strain RM4018) (Arcobacter butzleri): panC (A8ERB8)
- Aliivibrio fischeri (strain ATCC 700601 / ES114) (Vibrio fischeri): panC (Q5E2T1)
- Aliivibrio fischeri (strain MJ11) (Vibrio fischeri): panC (B5FB06)
- Aliivibrio salmonicida (strain LFI1238) (Vibrio salmonicida (strain LFI1238)): panC (B6ELE2)
- Alkalilimnicola ehrlichii (strain ATCC BAA-1101 / DSM 17681 / MLHE-1): panC (Q0AB68)
- Alteromonas mediterranea (strain DSM 17117 / CIP 110805 / LMG 28347 / Deep ecotype): panC1 (B4RYN9)
- Anaeromyxobacter dehalogenans (strain 2CP-C): panC (Q2IFU3)
- Anaplasma marginale (strain St. Maries): panC (Q5P9T3)
- Aquifex aeolicus (strain VF5): panC (O67891)
- Arabidopsis thaliana (Mouse-ear cress): At5g48840 (Q9FKB3)
- Aromatoleum aromaticum (strain DSM 19018 / LMG 30748 / EbN1) (Azoarcus sp. (strain EbN1)): panC (Q5NXQ2)
- Arthrobacter sp. (strain FB24): panC (A0JR91)
- Azoarcus olearius: panC (A1KAA6)
- Azobacteroides pseudotrichonymphae genomovar. CFP2: panC (B6YS28)
- Azotobacter vinelandii (strain DJ / ATCC BAA-1303): panC (C1DFJ9)
- Bacillus anthracis: panC (Q81ST2)
- Bacillus anthracis (strain A0248): panC (C3P5R0)
- Bacillus anthracis (strain CDC 684 / NRRL 3495): panC (C3L8P9)
- Bacillus cereus (strain 03BB102): panC (C1EN37)
- Bacillus cereus (strain AH187): panC (B7HL54)
- Bacillus cereus (strain AH820): panC (B7JHQ7)
- Bacillus cereus (strain ATCC 10987 / NRS 248): panC (Q73AV3)
- Bacillus cereus (strain ATCC 14579 / DSM 31 / CCUG 7414 / JCM 2152 / NBRC 15305 / NCIMB 9373 / NCTC 2599 / NRRL B-3711): panC (Q81FN6)
- Bacillus cereus (strain B4264): panC (B7HHU4)
- Bacillus cereus (strain G9842): panC (B7IPB8)
- Bacillus cereus (strain Q1): panC (B9IVR2)
- Bacillus cereus (strain ZK / E33L): panC (Q63DJ2)
- Bacillus cytotoxicus (strain DSM 22905 / CIP 110041 / 391-98 / NVH 391-98): panC (A7GN77)
- Bacillus licheniformis (strain ATCC 14580 / DSM 13 / JCM 2505 / CCUG 7422 / NBRC 12200 / NCIMB 9375 / NCTC 10341 / NRRL NRS-1264 / Gibson 46): panC (Q65I57)
- Bacillus mycoides (strain KBAB4) (Bacillus weihenstephanensis): panC (A9VMF0)
- Bacillus pumilus (strain SAFR-032): panC (A8FEH6)
- Bacillus subtilis (strain 168): panC (P52998)
- Bacillus thuringiensis (strain Al Hakam): panC (A0RBZ3)
- Bacillus thuringiensis subsp. konkukian (strain 97-27): panC (Q6HL15)
- Bacillus velezensis (strain DSM 23117 / BGSC 10A6 / LMG 26770 / FZB42) (Bacillus amyloliquefaciens subsp. plantarum): panC (A7Z5Z3)
- Bacteroides fragilis (strain ATCC 25285 / DSM 2151 / CCUG 4856 / JCM 11019 / LMG 10263 / NCTC 9343 / Onslow / VPI 2553 / EN-2): panC (Q5LGS1)
- Bacteroides fragilis (strain YCH46): panC (Q64XM3)
- Bacteroides thetaiotaomicron (strain ATCC 29148 / DSM 2079 / JCM 5827 / CCUG 10774 / NCTC 10582 / VPI-5482 / E50): panC (Q89ZR8)
- Bartonella bacilliformis (strain ATCC 35685 / KC583 / Herrer 020/F12,63): panC (A1US39)
- Bartonella henselae (strain ATCC 49882 / DSM 28221 / CCUG 30454 / Houston 1) (Rochalimaea henselae): panC (Q6G456)
- Bartonella quintana (strain Toulouse) (Rochalimaea quintana): panC (Q6G079)
- Bartonella tribocorum (strain DSM 28219 / CCUG 45778 / CIP 105476 / IBS 506): panC (A9IRN9)
- Baumannia cicadellinicola subsp. Homalodisca coagulata: panC (Q1LTN0)
- Bdellovibrio bacteriovorus (strain ATCC 15356 / DSM 50701 / NCIMB 9529 / HD100): panC (Q6MHI2)
- Bordetella avium (strain 197N): panC (Q2KUK2)
- Bordetella bronchiseptica (strain ATCC BAA-588 / NCTC 13252 / RB50) (Alcaligenes bronchisepticus): panC (Q7WF42)
- Bordetella parapertussis (strain 12822 / ATCC BAA-587 / NCTC 13253): panC (Q7W3R4)
- Bordetella pertussis (strain Tohama I / ATCC BAA-589 / NCTC 13251): panC (Q7VSV1)
- Bordetella petrii (strain ATCC BAA-461 / DSM 12804 / CCUG 43448 / CIP 107267 / Se-1111R): panC (A9I1G8)
- Bradyrhizobium diazoefficiens (strain JCM 10833 / BCRC 13528 / IAM 13628 / NBRC 14792 / USDA 110): panC1 (Q9AMR9), panC2 (Q89JV7)
- Bradyrhizobium sp. (strain BTAi1 / ATCC BAA-1182): panC (A5EKW3)
- Brucella abortus (strain 2308): panC (Q2YPI2)
- Brucella abortus (strain S19): panC (B2S9H8)
- Brucella abortus biovar 1 (strain 9-941): panC (Q57F30)
- Brucella anthropi (strain ATCC 49188 / DSM 6882 / CCUG 24695 / JCM 21032 / LMG 3331 / NBRC 15819 / NCTC 12168 / Alc 37) (Ochrobactrum anthropi): panC (A6WW03)
- Brucella canis (strain ATCC 23365 / NCTC 10854 / RM-666): panC (A9M8B2)
- Brucella melitensis biotype 1 (strain ATCC 23456 / CCUG 17765 / NCTC 10094 / 16M): panC (Q8YFC9)
- Brucella melitensis biotype 2 (strain ATCC 23457): panC (C0RH45)
- Brucella ovis (strain ATCC 25840 / 63/290 / NCTC 10512): panC (A5VNS0)
- Brucella suis (strain ATCC 23445 / NCTC 10510): panC (B0CJW0)
- Brucella suis biovar 1 (strain 1330): panC (Q8G2J0)
- Buchnera aphidicola subsp. Acyrthosiphon pisum (strain 5A): panC (B8D8Z5)
- Buchnera aphidicola subsp. Acyrthosiphon pisum (strain APS) (Acyrthosiphon pisum symbiotic bacterium): panC (P57292)
- Buchnera aphidicola subsp. Acyrthosiphon pisum (strain Tuc7): panC (B8D7A0)
- Buchnera aphidicola subsp. Schizaphis graminum (strain Sg): panC (Q8K9U7)
- Burkholderia ambifaria (strain ATCC BAA-244 / DSM 16087 / CCUG 44356 / LMG 19182 / AMMD) (Burkholderia cepacia (strain AMMD)): panC (Q0BCS8)
- Burkholderia ambifaria (strain MC40-6): panC (B1YUT9)
- Burkholderia cenocepacia (strain ATCC BAA-245 / DSM 16553 / LMG 16656 / NCTC 13227 / J2315 / CF5610) (Burkholderia cepacia (strain J2315)): panC (B4E8E5)
- Burkholderia cenocepacia (strain HI2424): panC (A0K9L5)
- Burkholderia lata (strain ATCC 17760 / DSM 23089 / LMG 22485 / NCIMB 9086 / R18194 / 383): panC (Q39DU9)
- Burkholderia mallei (strain ATCC 23344): panC (Q62LE7)
- Burkholderia mallei (strain NCTC 10229): panC (A2SAF0)
- Burkholderia mallei (strain NCTC 10247): panC (A3MLN2)
- Burkholderia mallei (strain SAVP1): panC (A1V5W8)
- Burkholderia multivorans (strain ATCC 17616 / 249): panC (A9AHJ3)
- Burkholderia orbicola (strain AU 1054): panC (Q1BUH1)
- Burkholderia orbicola (strain MC0-3): panC (B1JWS8)
- Burkholderia pseudomallei (strain 1106a): panC (A3NSK8)
- Burkholderia pseudomallei (strain 1710b): panC (Q3JUY8)
- Burkholderia pseudomallei (strain 668): panC (A3N6X2)
- Burkholderia pseudomallei (strain K96243): panC (Q63W97)
- Burkholderia thailandensis (strain ATCC 700388 / DSM 13276 / CCUG 48851 / CIP 106301 / E264): panC (Q2T095)
- Burkholderia vietnamiensis (strain G4 / LMG 22486) (Burkholderia cepacia (strain R1808)): panC (A4JGX1)
- Caldicellulosiruptor bescii (strain ATCC BAA-1888 / DSM 6725 / KCTC 15123 / Z-1320) (Anaerocellum thermophilum): panC (B9ML77)
- Caldicellulosiruptor saccharolyticus (strain ATCC 43494 / DSM 8903 / Tp8T 6331): panC (A4XMZ3)
- Campylobacter concisus (strain 13826): panC (A7ZE20)
- Campylobacter curvus (strain 525.92): panC (A7GZE9)
- Campylobacter fetus subsp. fetus (strain 82-40): panC (A0RQM8)
- Campylobacter hominis (strain ATCC BAA-381 / DSM 21671 / CCUG 45161 / LMG 19568 / NCTC 13146 / CH001A): panC (A7I0P8)
- Campylobacter jejuni (strain RM1221): panC (Q5HWH4)
- Campylobacter jejuni subsp. doylei (strain ATCC BAA-1458 / RM4099 / 269.97): panC (A7H575)
- Campylobacter jejuni subsp. jejuni serotype O:2 (strain ATCC 700819 / NCTC 11168): panC (Q9PIK2)
- Campylobacter jejuni subsp. jejuni serotype O:23/36 (strain 81-176): panC (A1VY17)
- Campylobacter jejuni subsp. jejuni serotype O:6 (strain 81116 / NCTC 11828): panC (A8FK86)
- Carboxydothermus hydrogenoformans (strain ATCC BAA-161 / DSM 6008 / Z-2901): panC (Q3A9L1)
- Caulobacter vibrioides (strain ATCC 19089 / CIP 103742 / CB 15) (Caulobacter crescentus): panC (Q9A6C8)
- Cellvibrio japonicus (strain Ueda107) (Pseudomonas fluorescens subsp. cellulosa): panC (B3PCR5)
- Cereibacter sphaeroides (strain ATCC 17023 / DSM 158 / JCM 6121 / CCUG 31486 / LMG 2827 / NBRC 12203 / NCIMB 8253 / ATH 2.4.1.) (Rhodobacter sphaeroides): panC (Q3J5N0)
- Cereibacter sphaeroides (strain ATCC 17029 / ATH 2.4.9) (Rhodobacter sphaeroides): panC (A3PGQ3)
- Cereibacter sphaeroides (strain KD131 / KCTC 12085) (Rhodobacter sphaeroides): panC (B9KLD3)
- Chelativorans sp. (strain BNC1): panC (Q11F81)
- Chlorobaculum parvum (strain DSM 263 / NCIMB 8327) (Chlorobium vibrioforme subsp. thiosulfatophilum): panC (B3QM10)
- Chlorobaculum tepidum (strain ATCC 49652 / DSM 12025 / NBRC 103806 / TLS) (Chlorobium tepidum): panC (Q8KBY5)
- Chlorobium chlorochromatii (strain CaD3): panC (Q3APW7)
- Chlorobium limicola (strain DSM 245 / NBRC 103803 / 6330): panC (B3EH07)
- Chlorobium luteolum (strain DSM 273 / BCRC 81028 / 2530) (Pelodictyon luteolum): panC (Q3B2E3)
- Chlorobium phaeobacteroides (strain BS1): panC (B3EMN7)
- Chlorobium phaeobacteroides (strain DSM 266 / SMG 266 / 2430): panC (A1BDY2)
- Chlorobium phaeovibrioides (strain DSM 265 / 1930) (Prosthecochloris vibrioformis (strain DSM 265)): panC (A4SG25)
- Chloroflexus aggregans (strain MD-66 / DSM 9485): panC (B8G643)
- Chloroflexus aurantiacus (strain ATCC 29364 / DSM 637 / Y-400-fl): panC (B9LIH9)
- Chloroflexus aurantiacus (strain ATCC 29366 / DSM 635 / J-10-fl): panC (A9WFR6)
- Chloroherpeton thalassium (strain ATCC 35110 / GB-78): panC (B3QSB4)
- Christiangramia forsetii (strain DSM 17595 / CGMCC 1.15422 / KT0803) (Gramella forsetii): panC (A0M787)
- Chromobacterium violaceum (strain ATCC 12472 / DSM 30191 / JCM 1249 / CCUG 213 / NBRC 12614 / NCIMB 9131 / NCTC 9757 / MK): panC (Q7NXJ0)
- Chromohalobacter israelensis (strain ATCC BAA-138 / DSM 3043 / CIP 106854 / NCIMB 13768 / 1H11) (Chromohalobacter salexigens): panC (Q1QSZ8)
- Citrifermentans bemidjiense (strain ATCC BAA-1014 / DSM 16622 / JCM 12645 / Bem) (Geobacter bemidjiensis): panC (B5E845)
- Clostridioides difficile (strain 630) (Peptoclostridium difficile): panC (Q18C33)
- Clostridium acetobutylicum (strain ATCC 824 / DSM 792 / JCM 1419 / IAM 19013 / LMG 5710 / NBRC 13948 / NRRL B-527 / VKM B-1787 / 2291 / W): panC (Q97F38)
- Clostridium botulinum (strain 657 / Type Ba4): panC (C3L034)
- Clostridium botulinum (strain ATCC 19397 / Type A): panC (A7FR59)
- Clostridium botulinum (strain Kyoto / Type A2): panC (C1FS96)
- Clostridium botulinum (strain Langeland / NCTC 10281 / Type F): panC (A7GAI5)
- Clostridium botulinum (strain Loch Maree / Type A3): panC (B1KUY6)
- Clostridium botulinum (strain Okra / Type B1): panC (B1IEL5)
- Clostridium novyi (strain NT): panC (A0PXQ4)
- Colwellia psychrerythraea (strain 34H / ATCC BAA-681) (Vibrio psychroerythus): panC (Q47W59)
- Coprothermobacter proteolyticus (strain ATCC 35245 / DSM 5265 / OCM 4 / BT): panC (B5Y863)
- Corynebacterium diphtheriae (strain ATCC 700971 / NCTC 13129 / Biotype gravis): panC (Q6NEB8)
- Corynebacterium efficiens (strain DSM 44549 / YS-314 / AJ 12310 / JCM 11189 / NBRC 100395): panC (Q8FUA6)
- Corynebacterium glutamicum (strain ATCC 13032 / DSM 20300 / JCM 1318 / BCRC 11384 / CCUG 27702 / LMG 3730 / NBRC 12168 / NCIMB 10025 / NRRL B-2784 / 534): panC (Q9X713)
- Corynebacterium glutamicum (strain R): panC (A4QAA5)
- Corynebacterium jeikeium (strain K411): panC (Q4JXL9)
- Coxiella burnetii (strain CbuG_Q212) (Coxiella burnetii (strain Q212)): panC (B6J1Q4)
- Coxiella burnetii (strain CbuK_Q154) (Coxiella burnetii (strain Q154)): panC (B6J9H9)
- Coxiella burnetii (strain Dugway 5J108-111): panC (A9KEG8)
- Coxiella burnetii (strain RSA 331 / Henzerling II): panC (A9NBP1)
- Coxiella burnetii (strain RSA 493 / Nine Mile phase I): panC (Q83EA3)
- Cronobacter sakazakii (strain ATCC BAA-894) (Enterobacter sakazakii): panC (A7MGP7)
- Cupriavidus metallidurans (strain ATCC 43123 / DSM 2839 / NBRC 102507 / CH34) (Ralstonia metallidurans): panC (Q1LJM9)
- Cupriavidus necator (strain ATCC 17699 / DSM 428 / KCTC 22496 / NCIMB 10442 / H16 / Stanier 337) (Ralstonia eutropha): panC (Q0K7I6)
- Cupriavidus pinatubonensis (strain JMP 134 / LMG 1197) (Cupriavidus necator (strain JMP 134)): panC (Q474Y3)
- Cupriavidus taiwanensis (strain DSM 17343 / BCRC 17206 / CCUG 44338 / CIP 107171 / LMG 19424 / R1) (Ralstonia taiwanensis (strain LMG 19424)): panC (B3R684)
- Cytophaga hutchinsonii (strain ATCC 33406 / DSM 1761 / CIP 103989 / NBRC 15051 / NCIMB 9469 / D465): panC (Q11NE6)
- Dechloromonas aromatica (strain RCB): panC (Q47B65)
- Dehalococcoides mccartyi (strain ATCC BAA-2100 / JCM 16839 / KCTC 5957 / BAV1): panC (A5FR69)
- Dehalococcoides mccartyi (strain ATCC BAA-2266 / KCTC 15142 / 195) (Dehalococcoides ethenogenes (strain 195)): panC (Q3Z8B3)
- Dehalococcoides mccartyi (strain CBDB1): panC (Q3ZXF9)
- Deinococcus geothermalis (strain DSM 11300 / CIP 105573 / AG-3a): panC (Q1J0L2)
- Deinococcus radiodurans (strain ATCC 13939 / DSM 20539 / JCM 16871 / CCUG 27074 / LMG 4051 / NBRC 15346 / NCIMB 9279 / VKM B-1422 / R1): panC (Q9RV66)
- Delftia acidovorans (strain DSM 14801 / SPH-1): panC (A9BV01)
- Desulfatibacillum aliphaticivorans: panC (B8FJ17)
- Desulfitobacterium hafniense (strain DSM 10664 / DCB-2): panC (B8FZE0)
- Desulfitobacterium hafniense (strain Y51): panC (Q251P2)
- Desulforapulum autotrophicum (strain ATCC 43914 / DSM 3382 / VKM B-1955 / HRM2) (Desulfobacterium autotrophicum): panC (C0QHN3)
- Desulfotalea psychrophila (strain LSv54 / DSM 12343): panC (Q6ALV3)
- Desulfovibrio desulfuricans (strain ATCC 27774 / DSM 6949 / MB): panC (B8J4Q1)
- Dictyostelium discoideum (Social amoeba): panC (Q54I80)
- Dinoroseobacter shibae (strain DSM 16493 / NCIMB 14021 / DFL 12): panC (A8LKA2)
- Ectopseudomonas mendocina (strain ymp) (Pseudomonas mendocina): panC (A4XYC5)
- Edwardsiella ictaluri (strain 93-146): panC (C5B9K5)
- Endomicrobium trichonymphae: panC (B1GZJ9)
- Enterobacter sp. (strain 638): panC (A4W6N7)
- Enterococcus faecalis (strain ATCC 700802 / V583): panC (Q833S6)
- Erwinia tasmaniensis (strain DSM 17950 / CFBP 7177 / CIP 109463 / NCPPB 4357 / Et1/99): panC (B2VD18)
- Erythrobacter litoralis (strain HTCC2594): panC (Q2N659)
- Escherichia coli (strain 55989 / EAEC): panC (B7LGJ5)
- Escherichia coli (strain ATCC 8739 / DSM 1576 / NBRC 3972 / NCIMB 8545 / WDCM 00012 / Crooks): panC (B1IQK7)
- Escherichia coli (strain K12 / DH10B): panC (B1XCA8)
- Escherichia coli (strain K12 / MC4100 / BW2952): panC (C4ZRM6)
- Escherichia coli (strain K12): panC (P31663)
- Escherichia coli (strain SE11): panC (B6HZA8)
- Escherichia coli (strain SMS-3-5 / SECEC): panC (B1LGT5)
- Escherichia coli (strain UTI89 / UPEC): panC (Q1RG57)
- Escherichia coli O127:H6 (strain E2348/69 / EPEC): panC (B7UII1)
- Escherichia coli O139:H28 (strain E24377A / ETEC): panC (A7ZHM3)
- Escherichia coli O157:H7: panC (Q8X930)
- Escherichia coli O157:H7 (strain EC4115 / EHEC): panC (B5YZH0)
- Escherichia coli O17:K52:H18 (strain UMN026 / ExPEC): panC (B7N803)
- Escherichia coli O1:K1 / APEC: panC (A1A7H9)
- Escherichia coli O45:K1 (strain S88 / ExPEC): panC (B7MBB6)
- Escherichia coli O6:H1 (strain CFT073 / ATCC 700928 / UPEC): panC (Q8FL31)
- Escherichia coli O6:K15:H31 (strain 536 / UPEC): panC (Q0TLJ9)
- Escherichia coli O7:K1 (strain IAI39 / ExPEC): panC (B7NI93)
- Escherichia coli O8 (strain IAI1): panC (B7M174)
- Escherichia coli O81 (strain ED1a): panC (B7MNZ5)
- Escherichia coli O9:H4 (strain HS): panC (A7ZW82)
- Escherichia fergusonii (strain ATCC 35469 / DSM 13698 / CCUG 18766 / IAM 14443 / JCM 21226 / LMG 7866 / NBRC 102419 / NCTC 12128 / CDC 0568-73): panC (B7LW40)
- Exiguobacterium artemiae (strain DSM 17290 / CCUG 55495 / CIP 109462 / JCM 13490 / 255-15) (Exiguobacterium sibiricum): panC (B1YHQ8)
- Exiguobacterium sp. (strain ATCC BAA-1283 / AT1b): panC (C4L6Q1)
- Fervidobacterium nodosum (strain ATCC 35602 / DSM 5306 / Rt17-B1): panC (A7HND1)
- Flavobacterium psychrophilum (strain ATCC 49511 / DSM 21280 / CIP 103535 / JIP02/86): panC (A6GVV3)
- Francisella philomiragia subsp. philomiragia (strain ATCC 25017 / CCUG 19701 / FSC 153 / O#319-036): panC (B0TXZ9)
- Francisella tularensis subsp. holarctica (strain FTNF002-00 / FTA): panC (A7NB31)
- Francisella tularensis subsp. holarctica (strain LVS): panC (Q2A4C7)
- Francisella tularensis subsp. holarctica (strain OSU18): panC (Q0BMQ6)
- Francisella tularensis subsp. mediasiatica (strain FSC147): panC (B2SFS8)
- Francisella tularensis subsp. novicida (strain ATCC 15482 / CCUG 33449 / U112): panC (A0Q7L3)
- Francisella tularensis subsp. tularensis (strain FSC 198): panC (Q14GL0)
- Francisella tularensis subsp. tularensis (strain SCHU S4 / Schu 4): panC (Q5NF57)
- Francisella tularensis subsp. tularensis (strain WY96-3418): panC (A4IWW5)
- Frankia alni (strain DSM 45986 / CECT 9034 / ACN14a): panC1 (Q0RK33), panC2 (Q0REL2), panC3 (Q0RC35), panC4 (Q0RB94)
- Geobacillus kaustophilus (strain HTA426): panC (Q5KXX3)
- Geobacillus sp. (strain WCH70): panC (C5D3B2)
- Geobacillus thermodenitrificans (strain NG80-2): panC (A4IQ60)
- Geobacter metallireducens (strain ATCC 53774 / DSM 7210 / GS-15): panC (Q39V50)
- Geobacter sp. (strain M21): panC (C6E3N5)
- Geobacter sulfurreducens (strain ATCC 51573 / DSM 12127 / PCA): panC (Q74CG7)
- Geotalea daltonii (strain DSM 22248 / JCM 15807 / FRC-32) (Geobacter daltonii): panC (B9M2A2)
- Geotalea uraniireducens (strain Rf4) (Geobacter uraniireducens): panC (A5G3A1)
- Gillisella ampelina (strain ATCC BAA-846 / DSM 112012 / S4) (Agrobacterium vitis): panC (B9JXS2)
- Gloeobacter violaceus (strain ATCC 29082 / PCC 7421): panC/cmk (Q7NJM6)
- Gluconobacter oxydans (strain 621H) (Gluconobacter suboxydans): panC (Q5FQ88)
- Granulibacter bethesdensis (strain ATCC BAA-1260 / CGDNIH1): panC (Q0BU46)
- Hahella chejuensis (strain KCTC 2396): panC (Q2S8W2)
- Halalkalibacterium halodurans (strain ATCC BAA-125 / DSM 18197 / FERM 7344 / JCM 9153 / C-125) (Bacillus halodurans): panC (Q9KC86)
- Halorhodospira halophila (strain DSM 244 / SL1) (Ectothiorhodospira halophila (strain DSM 244 / SL1)): panC (A1WUU4)
- Helicobacter acinonychis (strain Sheeba): panC (Q17Z21)
- Helicobacter hepaticus (strain ATCC 51449 / 3B1): panC (Q7VK57)
- Helicobacter pylori (strain ATCC 700392 / 26695) (Campylobacter pylori): panC (P56061)
- Helicobacter pylori (strain DSM 105292 / G27): panC (B5Z6E3)
- Helicobacter pylori (strain HPAG1): panC (Q1CVE9)
- Helicobacter pylori (strain J99 / ATCC 700824) (Campylobacter pylori J99): panC (Q9ZN52)
- Helicobacter pylori (strain P12): panC (B6JPA5)
- Helicobacter pylori (strain Shi470): panC (B2UW10)
- Heliobacterium modesticaldum (strain ATCC 51547 / Ice1): panC (B0TBP5)
- Herminiimonas arsenicoxydans: panC (A4G3S0)
- Herpetosiphon aurantiacus (strain ATCC 23779 / DSM 785 / 114-95): panC (A9B3W0)
- Hydrogenovibrio crunogenus (strain DSM 25203 / XCL-2) (Thiomicrospira crunogena): panC (Q31FF6)
- Hyphomonas neptunium (strain ATCC 15444): panC (Q0C347)
- Idiomarina loihiensis (strain ATCC BAA-735 / DSM 15497 / L2-TR): panC (Q5QVR4)
- Janthinobacterium sp. (strain Marseille) (Minibacterium massiliensis): panC (A6SWZ8)
- Klebsiella pneumoniae subsp. pneumoniae (strain ATCC 700721 / MGH 78578): panC (A6T4S9)
- Klebsiella variicola (strain 342) (Klebsiella pneumoniae): panC (B5Y1P6)
- Koribacter versatilis (strain Ellin345): panC (Q1IHA8)
- Laribacter hongkongensis (strain HLHK9): panC (C1D7E9)
- Legionella pneumophila (strain Corby): panC (A5IAR4)
- Legionella pneumophila (strain Lens): panC (Q5WTD6)
- Legionella pneumophila (strain Paris): panC (Q5X1M7)
- Legionella pneumophila subsp. pneumophila (strain Philadelphia 1 / ATCC 33152 / DSM 7513): panC (Q5ZS57)
- Leifsonia xyli subsp. xyli (strain CTCB07): panC (Q6ACQ8)
- Leptospira biflexa serovar Patoc (strain Patoc 1 / ATCC 23582 / Paris): panC (B0SS40)
- Leptospira biflexa serovar Patoc (strain Patoc 1 / Ames): panC (B0S9F1)
- Leptospira borgpetersenii serovar Hardjo-bovis (strain JB197): panC (Q04S98)
- Leptospira borgpetersenii serovar Hardjo-bovis (strain L550): panC (Q050C4)
- Leptospira interrogans serogroup Icterohaemorrhagiae serovar Lai (strain 56601): panC (Q8F394)
- Leptospira interrogans serogroup Icterohaemorrhagiae serovar copenhageni (strain Fiocruz L1-130): panC (Q72SD0)
- Leptothrix cholodnii (strain ATCC 51168 / LMG 8142 / SP-6) (Leptothrix discophora (strain SP-6)): panC (B1Y4K7)
- Listeria innocua serovar 6a (strain ATCC BAA-680 / CLIP 11262): panC (Q92AA7)
